pathway: Citrate cycle (TCA cycle)

ModelSEED model template for human. Each reaction is followed by the functional roles that bring it into a model.

NAD + Isocitrate => NADH + CO2 + 2-Oxoglutarate (rxn00505; conditional)
  requires: Isocitrate dehydrogenase 3 subunit alpha, mitochondrial precursor (EC 1.1.1.41) OR Isocitrate dehydrogenase 3 subunit beta, mitochondrial precursor (EC 1.1.1.41) OR Isocitrate dehydrogenase [NAD] (EC 1.1.1.41) OR Isocitrate dehydrogenase 3 subunit gamma, mitochondrial precursor (EC 1.1.1.41) OR Isocitrate dehydrogenase [NAD] subunit I, mitochondrial precursor (EC 1.1.1.41) OR Isocitrate dehydrogenase [NAD] subunit II, mitochondrial precursor (EC 1.1.1.41) OR isocitrate---homoisocitrate dehydrogenase (EC 1.1.1.286) OR isocitrate dehydrogenase (NAD+) (EC 1.1.1.41)
2-Oxoglutarate + TPP + H+ => CO2 + 3-Carboxy-1-hydroxypropyl-ThPP (rxn00441; conditional)
  requires: 2-oxoglutarate dehydrogenase E1 component (EC 1.2.4.2)
Lipoamide + 3-Carboxy-1-hydroxypropyl-ThPP <=> TPP + S-Succinyldihydrolipoamide (rxn02376; conditional)
  requires: 2-oxoglutarate dehydrogenase E1 component (EC 1.2.4.2)
Succinyl-CoA + Dihydrolipoamide <=> CoA + S-Succinyldihydrolipoamide (rxn01872; conditional)
  requires: Dihydrolipoamide succinyltransferase component (E2) of 2-oxoglutarate dehydrogenase complex (EC 2.3.1.61)
CoA + Succinate + ITP <=> Phosphate + Succinyl-CoA + IDP (rxn00520; conditional)
  requires: Succinyl-CoA ligase [GDP-forming] beta chain (EC 6.2.1.4)
Succinyl-CoA + Enzyme N6-(dihydrolipoyl)lysine <=> CoA + [Dihydrolipoyllysine-residue succinyltransferase] S-succinyldihydrolipoyllysine (rxn31235; gapfilling)
NADP + Isocitrate <=> NADPH + H+ + Oxalosuccinate (rxn01387; conditional)
  requires: Isocitrate dehydrogenase [NADP] (EC 1.1.1.42) OR isocitrate dehydrogenase (NADP+) (EC 1.1.1.42)
H+ + Oxalosuccinate => CO2 + 2-Oxoglutarate (rxn00199; conditional)
  requires: Isocitrate dehydrogenase [NADP] (EC 1.1.1.42) OR isocitrate dehydrogenase (NADP+) (EC 1.1.1.42)
NAD + D-threo-Isocitric acid => NADH + CO2 + 2-Oxoglutarate (rxn15056; gapfilling)
NAD + D-erythro-Isocitric acid => NADH + CO2 + 2-Oxoglutarate (rxn15057; gapfilling)
NADP + D-threo-Isocitric acid <=> NADPH + H+ + Oxalosuccinate (rxn15278; gapfilling)
NADP + D-erythro-Isocitric acid <=> NADPH + H+ + Oxalosuccinate (rxn15279; gapfilling)
3-Carboxy-1-hydroxypropyl-ThPP + Enzyme N6-(lipoyl)lysine <=> TPP + [Dihydrolipoyllysine-residue succinyltransferase] S-succinyldihydrolipoyllysine (rxn31243; gapfilling)